Regulator: PABPC1
Type: protein
Organism: Homo sapiens
Identifier: P11940
Protein name: Polyadenylate-binding protein 1

Targets:
1. PABPC1 up-regulates the activity of EIF4E by binding. PMID 30209168
2. PABPC1 up-regulates the activity of NFX1 by binding. PMID 17267499
3. PABPC1 up-regulates the activity of eIF4F_complex (complex) by binding. PMID 30209168
4. PABPC1 stabilizes messenger RNA (small molecule) by binding. PMID 25480299